TPM3: pathway-derived functional interactions
Reactome functional interaction network. Organism: Homo sapiens.

TPM3 is acted on by [catalysis, same complex, shared input] MYH11, MYH3, MYH6, MYH8, MYL1, MYL10, MYL11, MYL12A, MYL12B, MYL2, MYL3, MYL4, MYL5, MYL6, MYL6B, MYL7, MYL9.
TPM3 is functionally linked, without direction, to [same complex] ACTN2, ACTN3, CALD1, DES, DMD, ITGA1, ITGB5, LMOD1, MYBPC1, MYBPC2, MYBPC3, NEB, PXN, SORBS1, SORBS3, TCAP, TLN1, TMOD1, TNNC1, TNNC2, TNNI1, TNNI2, TNNI3, TNNT1, TNNT2, TNNT3, TTN, VCL, VIM.